Reaction: 1-hydroxy-all-trans-1,2-dihydro-neurosporene + a reduced two electron carrier + O2 = demethylspheroidene + Acceptor + 2 H2O
Not balanced or not checked.

The same reaction in each source database:
- ModelSEED: O2 + Chloroxanthin + Donor-H2 = 2 H2O + Demethylspheroidene + Acceptor

Names: 1-hydroxyneurosporene 3,4-desaturase; RXN-10666.c
EC numbers: 1.14.99.-; 1.14.99.M7
Source identifiers: ModelSEED rxn21020
MetaNetX MNXR196559
